Gluconeogenesis in Xenopus tropicalis (Western clawed frog) (Silurana tropicalis)

Class: Carbohydrate biosynthesis

Member: Triosephosphate isomerase, gene tpi1, UniProt B0BM40, EC 5.3.1.1, 4.2.3.3
  dihydroxyacetone phosphate = methylglyoxal + phosphate [RHEA:17937]
  D-glyceraldehyde 3-phosphate <=> dihydroxyacetone phosphate [RHEA:18585]
  Location: Cytoplasm
  Evidence for the pathway: by sequence model
